MNXR115989: dihydrolipoyllysine-residue (3-methylbutanoyl)transferase

Reaction: a [apo BCAA dehydrogenase E2 protein] N6-S-[3-methylbutanoyl]dihydrolipoyl-L-lysine (MNXM10777) + CoA (MNXM727276) = 3-methylbutanoyl-CoA (MNXM1363975) + an [apo BCAA dehydrogenase E2 protein] N6-dihydrolipoyl-L-lysine (MNXM727564)
Mass and charge balanced.
EC numbers: 2.3.1.168 (dihydrolipoyllysine-residue (2-methylpropanoyl)transferase)

The same reaction in each source database:
- MetaCyc ISOVALERYLCOA-DHLIPOAMIDE-RXN (dihydrolipoyllysine-residue (3-methylbutanoyl)transferase): 3-methylbutanoyl-CoA + an [apo BCAA dehydrogenase E2 protein] N6-dihydrolipoyl-L-lysine = a [apo BCAA dehydrogenase E2 protein] N6-S-[3-methylbutanoyl]dihydrolipoyl-L-lysine + coenzyme A
